Curated chemical-gene interactions, Comparative Toxicogenomics Database
Organism: Rattus norvegicus

The compound results in decreased expression of protein:
- Esr1 (PMID 16326440)

The compound results in increased expression of protein:
- Esr2 (PMID 16326440)

The compound results in increased activity of protein:
- Nr1i2 (PMID 19249324)

The compound results in decreased expression of mRNA:
- S100g (PMID 16326440)

Interactions in context:
- the compound inhibits the reaction [Estradiol results in increased expression of S100G mRNA] (PMID 16326440)

Compound: tetramethrin (MeSH C009424)
